Text mining of the figure suggests these Homo sapiens genes: CD19, IRS1, PTEN, BAD, TSC2, TSC1, PFKFB2, MDM2, XIAP

Caption: Phosphatidylinositol 3 kinase/Akt pathway. Activated RTKs activate PI3K through direct binding or through tyrosine phosphorylation of scaffolding adaptors, such as IRS1, which then bind and activate PI3K. PI3K phosphorylates PIP2 to generate PIP3, in a reaction that can be reversed by the PIP3 phosphatase PTEN. Activation of PI3K results in membrane recruitment and thus activation of Akt protein. Akt regulates cell growth and many other cellular processes through its effects on mTOR pathways and thus regulates glucose metabolism, protein synthesis, mitochondrial metabolism, lipid metabolism, adipogenesis, lipogenesis, angiogenesis, autophagy, proliferation and cell growth. Other targets of Akt include insulin receptor substrate-1 (IRS-1), glycogen synthase kinase 3 (GSK3), phosphodiesterase-3B (PDE-3), B cell lymphoma-2-associated death promoter (BAD), human caspase-9, Forkhead box (FOX) and nuclear factor kappa-light-chain-enhancer of activated B cells (NFκB) transcription factors, endothelial nitric oxide synthase (eNOS), Rapidly Accelerated Fibrosarcoma (Raf) kinases, P21CIP1/WAF1 (P21; a potent cyclin-dependent kinase inhibitor), P27Kip1, Tuberous Sclerosis Complex 2 (TSC2; also known as Tuberin), X-linked inhibitor of apoptosis protein (XIAP; also known as inhibitor of apoptosis protein 3 and baculoviral IAP repeat-containing protein 4), and Mouse Double Minute 2. Following the activation, Akt phosphorylates and blocks the molecules involved in the apoptotic pathway, including FOX, Caspase-9 and BAD. In addition to the inhibition of proapoptotic factors, Akt can activate the transcription of antiapoptotic genes through the activation of the transcription factor Rel/NFκB. Akt also phosphorylates and activates IκB, which results in IκB degradation by the proteasome. This allows NFκB to translocate from the cytoplasm to the nucleus and activate transcription of a variety of substrates including anti-apoptotic IAP genes, such as the c-IAP1 and c-IAP2. IRS1: Insulin receptor substrate 1; PI3K: Phosphatidylinositol 3-kinase; PIP3: Phosphatidylinositol-3,4,5-trisphosphate; PTEN: Phosphate and tensin homologue; RTK: Receptor tyrosine kinase.
Paper: Role of Akt signaling in resistance to DNA-targeted therapy. Abolfazl Avan, et al. World J Clin Oncol. 2016 Oct 10;7(5):352-369. PMC5056327, F1
Pathway figure: Phosphatidylinositol 3 kinase/Akt pathway
